A KEGG ortholog group

[Diseases]
* Heterotaxy (H00632)

[Functional classification]
* KEGG Orthology (KO) > Brite Hierarchies > Protein families: metabolism > Peptidases and inhibitors
* Peptidases and inhibitors > Metallo peptidases > Family M10

The ortholog described above: matrix metalloproteinase-21
KEGG ortholog K08000
Symbol: MMP21
EC: 3.4.24.-

[Genes in model organisms]
* Homo sapiens (human): MMP21
* Mus musculus (house mouse): Mmp21
* Rattus norvegicus (rat): Mmp21
* Danio rerio (zebrafish): mmp21

[References]
* Amalinei C et al. Biology of metalloproteinases. Rom J Morphol Embryol 48:323-34 (2007) PMID:18060181
* Ahokas K et al. Matrix metalloproteinase-21, the human orthologue for XMMP, is expressed during fetal development and in cancer. Gene 301:31-41 (2002) PMID:12490321
